KIF11 ubiquitination leading to mitotic spindle assembly (Human)
GO-CAM causal activity model. Organism: Homo sapiens.

Activities:
1. ubiquitin protein ligase activity, enabled by UHRF1 [direct assay: PMID 37728657]
   input: KIF11 [PMID 37728657]
   occurs in: spindle [PMID 37728657]
   part of: mitotic spindle assembly [PMID 37728657]
   provides input for step 2 (TPX2 molecular adaptor activity) [direct assay: PMID 37728657]
2. molecular adaptor activity, enabled by TPX2 [direct assay: PMID 37728657]
   input: KIF11 [PMID 37728657]
   occurs in: spindle [PMID 37728657]
   part of: mitotic spindle assembly [PMID 37728657]
   directly positively regulates (+) step 3 (KIF11 microtubule motor activity) [direct assay: PMID 37728657]
3. microtubule motor activity, enabled by KIF11 [author statement supported by traceable reference: PMID 8548803]
   occurs in: spindle [PMID 19001501]
   part of: mitotic spindle assembly [PMID 19001501]

Gene products: KIF11, TPX2, UHRF1